# TPP regulon

Organism: Pseudomonas mendocina ymp
Source: RegPrecise 3
Regulator type: RNA regulatory element
Size: 1 genes in 1 operons
Method: comparative genomics reconstruction; positions are relative to the first gene's start codon

Regulated operons:
- thiC. Element: TAAGTTCTTGTCGGG... at -202 (score 81.3). Genes: thiC (Pmen_0609): Thiamin biosynthesis protein ThiC.

Biological process: Thiamine biosynthesis
Effector: Thiamine pyrophosphate
Regulator family: RF00059
Regulog: TPP - Pseudomonadaceae
